Administration of Beta-AR blockade can enhance the efficacy of RT by modulation of tumor microenvironment in irradiated and non-irradiated tumors
Highlighting the Potential for Chronic Stress to Minimize Therapeutic Responses to Radiotherapy through Increased Immunosuppression and Radiation Resistance. Minhui Chen, et al. Cancers (Basel). 2020 Dec;12(12):3853. PMC7767049, F2

Administration of β-AR blockade can enhance the efficacy of RT by modulation of tumor microenvironment in irradiated and non-irradiated tumors. 1. For irradiated tumors: β-blocker (a) suppresses proliferation and induces apoptosis via modulation of cell cycle. (b) suppresses neuroendocrine differentiation by blocking cAMP/PKA/CREB pathway and inhibits the conversion of prorenin to renin and downregulates RAS which is required for cancer stem cell maintenance and differentiation. (c) inhibits HIF-1α mediated angiogenesis and LYPD3 induced metastasis, and mitochondrial and glucose metabolism in cancer cells. 2. For non-irradiated tumors: β-blocker (d) enhances trafficking of effector T-cells by upregulation of CXCR3 and its ligands CXCL9, CXCL10 to the non-irradiated tumor, (e) improves expression of IFNγ, TNFα, GzmB and T-bet, leading to infiltration of effector T-cells and effective elimination of tumor cells in the non-irradiated tumor, (f) decreases the number and immunosuppressive function of tumor-associated macrophages, MDSCs and regulatory T-cells, and effectively overcomes tumor immunosuppression.

Text mining of the figure suggests these Homo sapiens genes: LYPD3, HK2, IFNG, GZMB, CXCL9, CXCL10, CXCR3
Text mining of the figure suggests these Mus musculus genes: ras, Lypd3, Hk2, Ifng, Gzmb, Cxcl9, Cxcl10, Cxcr3
